Pathway: glycolysis
Organism: Salmonella newport (strain SL254)

Class: Carbohydrate degradation

Sub-pathway: D-glyceraldehyde 3-phosphate and glycerone phosphate from D-glucose
Step 2 of 4: Glucose-6-phosphate isomerase, gene pgi (SNSL254_A4563), UniProt B4T1R5, EC 5.3.1.9
  alpha-D-glucose 6-phosphate = beta-D-fructose 6-phosphate [RHEA:11816]
  Location: Cytoplasm
  Function: Catalyzes the reversible isomerization of glucose-6-phosphate to fructose-6-phosphate.
  Evidence for the pathway: by sequence model
Step 3 of 4: ATP-dependent 6-phosphofructokinase, gene pfkA (SNSL254_A4391), UniProt B4T049, EC 2.7.1.11
  beta-D-fructose 6-phosphate + ATP = beta-D-fructose 1,6-bisphosphate + ADP + H(+) [RHEA:16109]
  Cofactors: Mg(2+)
  Regulation: Allosterically activated by ADP and other diphosphonucleosides, and allosterically inhibited by phosphoenolpyruvate.
  Location: Cytoplasm
  Function: Catalyzes the phosphorylation of D-fructose 6-phosphate to fructose 1,6-bisphosphate by ATP, the first committing step of glycolysis.
  Evidence for the pathway: by sequence model

Sub-pathway: D-glyceraldehyde 3-phosphate from glycerone phosphate
Step 1 of 1: Triosephosphate isomerase, gene tpiA (SNSL254_A4410), UniProt B4T0S7, EC 5.3.1.1
  D-glyceraldehyde 3-phosphate = dihydroxyacetone phosphate [RHEA:18585]
  Location: Cytoplasm
  Function: Involved in the gluconeogenesis. Catalyzes stereospecifically the conversion of dihydroxyacetone phosphate (DHAP) to D-glyceraldehyde-3-phosphate (G3P).
  Evidence for the pathway: by sequence model

Sub-pathway: pyruvate from D-glyceraldehyde 3-phosphate
Step 2 of 5: Phosphoglycerate kinase, gene pgk (SNSL254_A3309), UniProt B4T5H1, EC 2.7.2.3
  (2R)-3-phosphoglycerate + ATP = (2R)-3-phospho-glyceroyl phosphate + ADP [RHEA:14801]
  Location: Cytoplasm
  Evidence for the pathway: by sequence model
Step 3 of 5: 2,3-bisphosphoglycerate-dependent phosphoglycerate mutase, gene gpmA (SNSL254_A0836), UniProt B4SZH5, EC 5.4.2.11
  (2R)-2-phosphoglycerate = (2R)-3-phosphoglycerate [RHEA:15901]
  Evidence for the pathway: by sequence model
Step 3 of 5: Probable phosphoglycerate mutase GpmB, gene gpmB (SNSL254_A4943), UniProt B4T4I9, EC 5.4.2.-
  (2R)-2-phosphoglycerate = (2R)-3-phosphoglycerate [RHEA:15901]
  Evidence for the pathway: by sequence model
Step 4 of 5: Enolase, gene eno (SNSL254_A3168), UniProt B4T483, EC 4.2.1.11
  (2R)-2-phosphoglycerate = phosphoenolpyruvate + H2O [RHEA:10164]
  Cofactors: Mg(2+)
  Location: Cytoplasm. Secreted. Cell surface
  Evidence for the pathway: by sequence model
